SPEN
Type: protein
Organism: Homo sapiens
Identifier: Q96T58
Protein name: Msx2-interacting protein

Curated causal relations that act on it:
- MSX2 (Homeobox protein MSX-2) up-regulates SPEN by binding.
  Evidence (PMID 19835636; Homo sapiens, T-lymphocyte, leukemia cell, JURKAT cell): Furthermore, in addition to msx2, both tlx1 and nkx2-5 proteins interacted with notch-pathway repressors, spen/mint/sharp and tle1/grg1, representing a potential mechanism for (de)regulation.
- NCOR2 (Nuclear receptor corepressor 2) up-regulates SPEN by binding.
  Evidence (PMID 11331609; Homo sapiens): Sharp is a potent transcriptional repressor whose repression domain (rd) interacts directly with smrt
- RBBP8 (DNA endonuclease RBBP8) down-regulates SPEN by binding.
  Evidence (PMID 16287852; Homo sapiens): We identify the ctip and ctbp corepressors as novel components of the human rbp-jk/sharp-corepressor complex and show that ctip binds directly to the sharp repression domain.
- PAK1 (Serine/threonine-protein kinase PAK 1) down-regulates the activity of SPEN by phosphorylation at Ser3486 (QPAPKQDsSPHLTSQ).
  Evidence (PMID 15824732; Homo sapiens): Pak1 phosphorylation sites in SHARP were mapped to Ser3486 and Thr3568 within the SHARP repression domain.